Acot4 (MGI:MGI:2159621)
GO-CAM causal activity model. Organism: Mus musculus.

Annotated activities:
- Acot4 has fatty acyl-CoA hydrolase activity [PMID 10567408]